A KEGG ortholog group

Reactions catalysed
  Cortisol + NADP+ <=> Cortisone + NADPH + H+ (R02836)
  Corticosterone + NADP+ <=> 11-Dehydrocorticosterone + NADPH + H+ (R03848)
  11beta-Hydroxyandrost-4-ene-3,17-dione + NADP+ <=> Adrenosterone + NADPH + H+ (R04758)
  Tetrahydrocorticosterone + NADP+ <=> 3alpha,21-Dihydroxy-5beta-pregnane-11,20-dione + NADPH + H+ (R04840)
  4-(N-Nitrosomethylamino)-1-(3-pyridyl)-1-butanone + NADPH + H+ <=> 4-(Methylnitrosamino)-1-(3-pyridyl)-1-butanol + NADP+ (R09420)

Pathways
  Steroid hormone biosynthesis (map00140)
  Metabolism of xenobiotics by cytochrome P450 (map00980)
  Metabolic pathways (map01100)
  Chemical carcinogenesis - DNA adducts (map05204)

Modules
  C21-Steroid hormone biosynthesis, progesterone => cortisol/cortisone (M00109)

Diseases
  Cortisone reductase deficiency (H01111)

Functional classification
  Enzymes > 1. Oxidoreductases > 1.1  Acting on the CH-OH group of donors > 1.1.1  With NAD+ or NADP+ as acceptor > 1.1.1.146  11beta-hydroxysteroid dehydrogenase

Name of this ortholog: corticosteroid 11-beta-dehydrogenase isozyme 1
KEGG ortholog K15680
Symbol: HSD11B1
EC: 1.1.1.146

Genes in model organisms
  Homo sapiens (human): HSD11B1, HSD11B1L
  Mus musculus (house mouse): Hsd11b1
  Rattus norvegicus (rat): Hsd11b1
  Danio rerio (zebrafish): hsd11b1lb, hsd11b1la

Cross-references
  GO: 0070524

References
  Agarwal AK et al. Cloning and expression of rat cDNA encoding corticosteroid 11 beta-dehydrogenase. J Biol Chem 264:18939-43 (1989) PMID:2808402
  Tomlinson JW et al. 11beta-hydroxysteroid dehydrogenase type 1: a tissue-specific regulator of glucocorticoid response. Endocr Rev 25:831-66 (2004) doi:10.1210/er.2003-0031
